mangotoxin biosynthetic gene cluster from Pseudomonas syringae pv. syringae (MIBiG BGC0000387)

Organism: Pseudomonas syringae pv. syringae (NCBI taxon 321)
Biosynthetic class: NRPS, Type I
Locus: JQ409468.1
Annotation: completeness unknown, quality questionable.

Compounds
mangotoxin: bioactivity: phytotoxic

Genes, in cluster order
AFI41904.1 (163 aa, - strand): hypothetical protein
AFI41905.1 (183 aa, + strand): hypothetical protein
AFI41906.1 (811 aa, + strand): hypothetical protein. predicted role: transport
AFI41907.1 (157 aa, - strand): hypothetical protein
AFI41908.1 (165 aa, - strand): hypothetical protein
mboA (AFI41896.1; 225 aa, + strand): MboA
mboB (AFI41897.1; 295 aa, + strand): MboB
mboC (AFI41898.1; 403 aa, + strand): MboC
mboD (AFI41899.1; 387 aa, + strand): MboD. predicted role: biosynthetic, additional; domains ATP-grasp_3
mboE (AFI41900.1; 365 aa, + strand): MboE
mboF (AFI41901.1; 315 aa, + strand): MboF. predicted role: transport
AFI41902.1 (91 aa, + strand): hypothetical protein
AFI41903.1 (80 aa, + strand): hypothetical protein

References: PMID 22615797, PMID 17506328